Organism: Homo sapiens

Regulation collected from pathway and interaction resources:
C3 (Complement C3) activates [this gene product] [CellTalkDB, Fantom5, HINT, HPMR, HPRD, InnateDB, Ramilowski2015, STRING, Wang, connectomeDB2020, iTALK; PMID 16857732, 12554829, 4062888, 7512600, 7679388, 751]
FGA (Fibrinogen alpha chain) activates [this gene product] [CellTalkDB, Fantom5, HPMR, Ramilowski2015, SIGNOR, STRING, Wang, connectomeDB2020, iTALK; PMID 4062888, 7679388]
ICAM1 (Intercellular adhesion molecule 1) activates [this gene product] [CellTalkDB, Fantom5, HPMR, Ramilowski2015, SIGNOR, STRING, Wang, connectomeDB2020, iTALK; PMID 4062888, 7679388]
CSK (Tyrosine-protein kinase CSK) activates [this gene product] [Adhesome; PMID 10592173]
MET (Hepatocyte growth factor receptor) acts on [this gene product] [Cellinker; PMID 28536399]
Signalling regulators without a cited paper, each inhibits [this gene product]: CBL [Wang]
Signalling regulators without a cited paper, each activates [this gene product]: PURA [Wang]
FOSB+JUN complex induces transcription of [this gene product] [DoRothEA-A, ExTRI, GEREDB, HTRI, NTNU.Curated, TFactS, TRRUST; PMID 12576324, 22990073, 7678251, 8621914, 8649405, 8649434, 9250811]
FOSB+JUNB complex induces transcription of [this gene product] [DoRothEA-A, ExTRI, GEREDB, HTRI, NTNU.Curated, TFactS, TRRUST; PMID 12576324, 22990073, 7678251, 8621914, 8649405, 8649434, 9250811]
FOSB+JUND complex induces transcription of [this gene product] [DoRothEA-A, ExTRI, GEREDB, HTRI, NTNU.Curated, TFactS, TRRUST; PMID 12576324, 22990073, 7678251, 8621914, 8649405, 8649434, 9250811]
FOSL1+JUN complex induces transcription of [this gene product] [DoRothEA-A, ExTRI, GEREDB, HTRI, NTNU.Curated, TFactS, TRRUST; PMID 12576324, 22990073, 7678251, 8621914, 8649405, 8649434, 9250811]
FOSL1+JUNB complex induces transcription of [this gene product] [DoRothEA-A, ExTRI, GEREDB, HTRI, NTNU.Curated, TFactS, TRRUST; PMID 12576324, 22990073, 7678251, 8621914, 8649405, 8649434, 9250811]
FOSL1+JUND complex induces transcription of [this gene product] [DoRothEA-A, ExTRI, GEREDB, HTRI, NTNU.Curated, TFactS, TRRUST; PMID 12576324, 22990073, 7678251, 8621914, 8649405, 8649434, 9250811]
FOSL2+JUN complex induces transcription of [this gene product] [DoRothEA-A, ExTRI, GEREDB, HTRI, NTNU.Curated, TFactS, TRRUST; PMID 12576324, 22990073, 7678251, 8621914, 8649405, 8649434, 9250811]
FOSL2+JUNB complex induces transcription of [this gene product] [DoRothEA-A, ExTRI, GEREDB, HTRI, NTNU.Curated, TFactS, TRRUST; PMID 12576324, 22990073, 7678251, 8621914, 8649405, 8649434, 9250811]
FOSL2+JUND complex induces transcription of [this gene product] [DoRothEA-A, ExTRI, GEREDB, HTRI, NTNU.Curated, TFactS, TRRUST; PMID 12576324, 22990073, 7678251, 8621914, 8649405, 8649434, 9250811]
FOS+JUN complex induces transcription of [this gene product] [DoRothEA-A, ExTRI, GEREDB, HTRI, NTNU.Curated, TFactS, TRRUST; PMID 12576324, 22990073, 7678251, 8621914, 8649405, 8649434, 9250811]
FOS+JUNB complex induces transcription of [this gene product] [DoRothEA-A, ExTRI, GEREDB, HTRI, NTNU.Curated, TFactS, TRRUST; PMID 12576324, 22990073, 7678251, 8621914, 8649405, 8649434, 9250811]
FOS+JUND complex induces transcription of [this gene product] [DoRothEA-A, ExTRI, GEREDB, HTRI, NTNU.Curated, TFactS, TRRUST; PMID 12576324, 22990073, 7678251, 8621914, 8649405, 8649434, 9250811]
JUN complex induces transcription of [this gene product] [DoRothEA-A, ExTRI, GEREDB, HTRI, NTNU.Curated, TFactS, TRRUST; PMID 12576324, 22990073, 7678251, 8621914, 8649405, 8649434, 9250811]
JUNB complex induces transcription of [this gene product] [DoRothEA-A, ExTRI, GEREDB, HTRI, NTNU.Curated, TFactS, TRRUST; PMID 12576324, 22990073, 7678251, 8621914, 8649405, 8649434, 9250811]
JUNB+JUND complex induces transcription of [this gene product] [DoRothEA-A, ExTRI, GEREDB, HTRI, NTNU.Curated, TFactS, TRRUST; PMID 12576324, 22990073, 7678251, 8621914, 8649405, 8649434, 9250811]
JUND complex induces transcription of [this gene product] [DoRothEA-A, ExTRI, GEREDB, HTRI, NTNU.Curated, TFactS, TRRUST; PMID 12576324, 22990073, 7678251, 8621914, 8649405, 8649434, 9250811]
JUN+JUNB complex induces transcription of [this gene product] [DoRothEA-A, ExTRI, GEREDB, HTRI, NTNU.Curated, TFactS, TRRUST; PMID 12576324, 22990073, 7678251, 8621914, 8649405, 8649434, 9250811]
JUN+JUND complex induces transcription of [this gene product] [DoRothEA-A, ExTRI, GEREDB, HTRI, NTNU.Curated, TFactS, TRRUST; PMID 12576324, 22990073, 7678251, 8621914, 8649405, 8649434, 9250811]
SP1 (Transcription factor Sp1) induces transcription of [this gene product] [DoRothEA-A, ENCODE-distal, ExTRI, HTRI, HTRIdb, RegNetwork, TRED, TRRUST, DoRothEA confidence A; PMID 11937543, 7678251, 8649405, 9250811, 9295016, 9360988]
SPI1 (Transcription factor PU.1) activates (majority of sources) or inhibits [this gene product] [ARACNe-GTEx, ENCODE-distal, ExTRI, GEREDB, RegNetwork, TRED, TRRUST, DoRothEA confidence A; PMID 19502584, 23284905, 7678251, 9250811, 9295016]
JUN (Transcription factor Jun) induces transcription of [this gene product] [DoRothEA-A, ExTRI, HTRI, HTRIdb, NTNU.Curated, RegNetwork, TFactS, TRED, TRRD, TRRUST, DoRothEA confidence A; PMID 8621914, 8649405, 8649434, 9295357]
CEBPA (CCAAT/enhancer-binding protein alpha) induces transcription of [this gene product] [ExTRI, HOCOMOCO, NTNU.Curated, PAZAR, TFactS, TRRUST, DoRothEA confidence A; PMID 12935984, 9360988]
JUND (Transcription factor JunD) induces transcription of [this gene product] [ENCODE-distal, ExTRI, GEREDB, NTNU.Curated; PMID 12576324, 22990073]
FOS (Protein c-Fos) induces transcription of [this gene product] [ExTRI, JASPAR, NTNU.Curated, PAZAR, DoRothEA confidence C; PMID 8649434]
FOSL2 (Fos-related antigen 2) induces transcription of [this gene product] [NTNU.Curated; PMID 22990073]
GATA1 (Erythroid transcription factor) represses transcription of [this gene product] [ExTRI, GEREDB, NTNU.Curated; PMID 20405120]
HIF1A (Hypoxia-inducible factor 1-alpha) regulates transcription of [this gene product] [HTRIdb; PMID 19828020]
IRF4 (Interferon regulatory factor 4) induces transcription of [this gene product] [ENCODE-distal, GOA; PMID 28338898]
NFKB1 complex induces transcription of [this gene product] [ExTRI, TRRUST; PMID 7678251]
NFKB1 (Nuclear factor NF-kappa-B p105 subunit) induces transcription of [this gene product] [ENCODE-distal, TRRUST, DoRothEA confidence D; PMID 7678251]
NFKB1+NFKB2 complex induces transcription of [this gene product] [ExTRI, TRRUST; PMID 7678251]
NFKB1+REL complex induces transcription of [this gene product] [ExTRI, TRRUST; PMID 7678251]
NFKB1+RELA complex induces transcription of [this gene product] [ExTRI, TRRUST; PMID 7678251]
NFKB1+RELB complex induces transcription of [this gene product] [ExTRI, TRRUST; PMID 7678251]
NFKB2 complex induces transcription of [this gene product] [ExTRI, TRRUST; PMID 7678251]
NFKB2+REL complex induces transcription of [this gene product] [ExTRI, TRRUST; PMID 7678251]
NFKB2+RELA complex induces transcription of [this gene product] [ExTRI, TRRUST; PMID 7678251]
NFKB2+RELB complex induces transcription of [this gene product] [ExTRI, TRRUST; PMID 7678251]
POU2F1 (POU domain, class 2, transcription factor 1) represses transcription of [this gene product] [ExTRI, NTNU.Curated, RegNetwork, TRED, DoRothEA confidence D; PMID 12144930]
REL complex induces transcription of [this gene product] [ExTRI, TRRUST; PMID 7678251]
RELA complex induces transcription of [this gene product] [ExTRI, TRRUST; PMID 7678251]
RELA (Transcription factor p65) induces transcription of [this gene product] [TRRUST, DoRothEA confidence D; PMID 7678251]
RELA+RELB complex induces transcription of [this gene product] [ExTRI, TRRUST; PMID 7678251]
RELB complex induces transcription of [this gene product] [ExTRI, TRRUST; PMID 7678251]
REL+RELA complex induces transcription of [this gene product] [ExTRI, TRRUST; PMID 7678251]
REL+RELB complex induces transcription of [this gene product] [ExTRI, TRRUST; PMID 7678251]
RUNX1 (Runt-related transcription factor 1) induces transcription of [this gene product] [ARACNe-GTEx, ExTRI, TFactS, DoRothEA confidence A; PMID 12935984]
WT1 (Wilms tumor protein) induces transcription of [this gene product] [TRRUST, DoRothEA confidence D; PMID 9484784]
Binding partners, no direction known: FCER2 [HPRD, SPIKE; PMID 7621072, 16189514]; ITGB2 [Adhesome, DIP, HINT, HPRD, InnateDB, IntAct; PMID 11937543, 20033057, 7621072, 20679211, 24385486, 26936951]

Intercellular roles and location: adhesion, cell adhesion, cell surface, extracellular, intracellular, matrix adhesion, plasma membrane, plasma membrane transmembrane, receptor, transmembrane

Target: ITGAX
Identifier: P20702
Protein name: Integrin alpha-X